FGFR4 mutant receptor activation

Organism: Homo sapiens
Source: Reactome R-HSA-1839128

FGFR4 is perhaps the least well studied of the FGF receptors, and unlike the case for the other FGFR genes, mutations in FGFR4 are not known to be associated with any developmental disorders. Recently, however, somatically arising mutations in the FGFR4 coding sequence have begun to be identified in some cancers. (Taylor, 2009; Ruhe, 2007; Roidl, 2010). The resulting mutant versions of FGFR4 promote aberrant signaling through ligand-independent dimerization and enhanced autophosphorylation, among other mechanisms (Roidl, 2009; Taylor, 2009).
References, PMID: 18056464, 19946327, 19809159

Part of: Signaling by FGFR4 in disease

Steps in order:

1. Constitutive dimerization of FGFR4 Y367C mutant
2 FGFR4 Y367C -> FGFR4 Y367C mutant dimer
Compartment: plasma membrane
The Y367C mutation in FGFR4 was identified in a breast cancer cell line in a cDNA screen of kinase mutants (Ruhe, 2007). This residue is paralogous to the FGFR2 Y375C and FGFR3 Y373C mutations that have been shown to result in increased receptor activation (Prezylepa, 1996; Rousseau, 1996; d'Avis, 1998). Biochemical characterization of the FGFR4 Y367C mutation revealed that it undergoes spontaneous dimerization independent of ligand stimulation, presumably mediated by the aberrant cysteine residues in the extracellular region of the receptor (Roidl, 2009), thus affecting FGFR4 activity without directly altering its kinase activity.
Where:
  FGFR4 Y367C mutant dimer = complex of 2 FGFR4 Y367C
References, PMID: 8696350, 18056464, 19946327, 8845844, 9438390
Leads to: step 2

2. Autocatalytic phosphorylation of FGFR4 Y367C mutant
FGFR4 Y367C mutant dimer [plasma membrane] + 10 ATP [cytosol] -> 10 ADP [cytosol] + Activated FGFR4 Y367C mutant [plasma membrane]
Enzyme or catalyst: FGFR4 Y367C mutant dimer [plasma membrane], protein tyrosine kinase activity (EC 2.7.10.2)
Expression of the FGFR4 Y367C mutant in MDA-MB453 breast cancer cell line results in constitutive tyrosine phosphorylation of the receptor and serum-independent activation of downstream signaling as monitored by Erk phosphorylation. Ectopic expression of FGFR4 Y367C in HEK cells also leads to Erk activation and enhanced cellular proliferation. Akt and phospho-AKT levels were not affected by overexpression of the FGFR4 Y367C mutant, however (Roidl, 2010)
Where:
  Activated FGFR4 Y367C mutant = complex of 2 p5Y-FGFR4 Y367C mutant
  p5Y-FGFR4 Y367C mutant: with O4'-phospho-L-tyrosine at 642, O4'-phospho-L-tyrosine at 643, O4'-phospho-L-tyrosine at 719, O4'-phospho-L-tyrosine at 754, O4'-phospho-L-tyrosine at 764
References, PMID: 19946327

3. Dimerization of FGFR4 mutants with enhanced kinase activity
2 FGFR4 enhanced kinase mutants -> FGFR4 enhanced kinase mutant dimers
Compartment: plasma membrane
FGFR4 is highly expressed in rhabdomyosarcoma (RMS) tissue, and high levels of expression are correlated with lower survival. Sequencing of exons from 94 RMS tumors identified 14 missense variants, 6 of which were localized in the tyrosine kinase domain, and four of which were in two amino acids (N535K/D and V550E/L). Mutations at amino acid 535 are predicted to eliminate an inhibitory H-bond that restricts receptor autophosphorylation, and mutations at amino acid 550 are believed to alter the ATP-binding site. Functional studies on N535K and V550 show that they undergo autophosphorylation when transfected into a murine RMS lines and transformed NIH 3T3 cells, leading to a metastatic phenotype (Taylor, 2009).
Where:
  FGFR4 enhanced kinase mutants = any of FGFR4 N535K, FGFR4 V550E, FGFR4 N535D, FGFR4 V550L
  FGFR4 enhanced kinase mutant dimers = any of FGFR4 N535K mutant dimer, FGFR4 V550E mutant dimer, FGFR4 N535D mutant dimer, FGFR4 V550L mutant dimer
  FGFR4 N535K mutant dimer = complex of 2 FGFR4 N535K
  FGFR4 V550E mutant dimer = complex of 2 FGFR4 V550E
  FGFR4 N535D mutant dimer = complex of 2 FGFR4 N535D
  FGFR4 V550L mutant dimer = complex of 2 FGFR4 V550L
References, PMID: 19809159
Leads to: step 5, step 4

4. FGFR4 kinase mutants are inhibited by PD170734
FGFR4 enhanced kinase mutant dimers [plasma membrane] + 2 PD173074 [cytosol] -> FGFR4 mutant dimers with enhanced kinase activity:PD173074 [plasma membrane]
Treatment of cells expressing FGFR4 N535K or V550E with the in vitro FGFR inhibitor PD170734 reduces the levels of receptor autophosphorylation and increases the activation of caspase-3 and the number of cells undergoing apoptosis (Taylor, 2009).
Where:
  PD173074 = PD173074 [Guide to Pharmacology:5037]
  FGFR4 mutant dimers with enhanced kinase activity:PD173074 = complex of FGFR4 enhanced kinase mutant dimers, 2 PD173074
References, PMID: 19809159

5. Autocatalytic phosphorylation of FGFR4 mutants with enhanced kinase activity
FGFR4 enhanced kinase mutant dimers [plasma membrane] + 10 ATP [cytosol] -> Activated FGFR4 enhanced kinase mutants [plasma membrane] + 10 ADP [cytosol]
Enzyme or catalyst: FGFR4 enhanced kinase mutant dimers [plasma membrane], protein tyrosine kinase activity (EC 2.7.10.2)
FGFR4 N535K and FGFR4 V550E have been shown to undergo autophosphorylation when transfected into a murine rhabdomysarcoma (RMS) cell line and to promote transformation in NIH 3T3 cells. Receptor activation leads to increased signaling through STAT3, but decreased levels of phospho-AKT and phospho-Erk1/2 compared to vector control. Cells transfected with the N535K and V550E mutants also showed upregulation of cell cycle and DNA replication gene pathways and significantly higher growth rates (Taylor, 2009).
Where:
  Activated FGFR4 enhanced kinase mutants = any of activated FGFR4 N535K mutant, activated FGFR4 V550E mutant, activated FGFR4 N535D mutant, activated FGFR4 V550L mutant
  activated FGFR4 N535K mutant = complex of 2 p-5Y-FGFR4 N535K
  p-5Y-FGFR4 N535K: with O4'-phospho-L-tyrosine at 642, O4'-phospho-L-tyrosine at 643, O4'-phospho-L-tyrosine at 719, O4'-phospho-L-tyrosine at 754, O4'-phospho-L-tyrosine at 764
  activated FGFR4 V550E mutant = complex of 2 p-5Y-FGFR4 V550E
  p-5Y-FGFR4 V550E: with O4'-phospho-L-tyrosine at 642, O4'-phospho-L-tyrosine at 643, O4'-phospho-L-tyrosine at 719, O4'-phospho-L-tyrosine at 754, O4'-phospho-L-tyrosine at 764
  activated FGFR4 N535D mutant = complex of 2 p-5Y-FGFR4 N535D
  p-5Y-FGFR4 N535D: with O4'-phospho-L-tyrosine at 642, O4'-phospho-L-tyrosine at 643, O4'-phospho-L-tyrosine at 719, O4'-phospho-L-tyrosine at 754, O4'-phospho-L-tyrosine at 764
  activated FGFR4 V550L mutant = complex of 2 p-5Y-FGFR4 V550L
  p-5Y-FGFR4 V550L: with O4'-phospho-L-tyrosine at 642, O4'-phospho-L-tyrosine at 643, O4'-phospho-L-tyrosine at 719, O4'-phospho-L-tyrosine at 754, O4'-phospho-L-tyrosine at 764
References, PMID: 19809159

Members (1): FGFR4